Organism: Escherichia coli K-12 MG1655
EC: 1.16.3.2

## Reactions
Oxygen + 4 Fe2+ + 4 Hydrogen ion <=> 4 Fe3+ + 2 Water
4 Iron + 4 Hydrogen ion + Oxygen => 4 Fe3+ + 2 Water

## Metabolites
Fe3+; Hydrogen ion; Iron; Oxygen; Water

Protein: ferritin iron storage protein (cytoplasmic) (ftnA, b1905, UniProt P0A998)